POU6F1
Organism: Homo sapiens
Identifier: Q14863
Protein name: POU domain, class 6, transcription factor 1

Regulation collected from pathway and interaction resources:
AURKA (Aurora kinase A) inhibits POU6F1 [PhosphoSite, REACH, SIGNOR; PMID 31665313]
Signalling regulators without a cited paper, each activates POU6F1: RPS6KA4 [Wang]

Intercellular roles and location: intracellular